MetaCyc pathway class: 2-Chloroacrylate-Degradation

ModelSEED biochemistry holds 11 reactions in this class.

Broader classes: Chlorinated Compound Degradation; Degradation/Utilization/Assimilation

Pathways whose reactions all fall in this class (2):
- 2-chloroacrylate degradation I (9 reactions)
- 2-chloroacrylate degradation II (2 reactions)